guanine nucleotide-binding protein subunit gamma 1/2, plant
KEGG ortholog K24772
Symbol: GG1_2

## Genes in model organisms
Arabidopsis thaliana (thale cress): AGG2, GG1
Oryza sativa japonica (Japanese rice): 136355167, OsJ_11830
